Reaction: O2 + 2 2,6-Dimethoxyphenol <-> 2 H2O + Cerulignone (SABIO-RK)

Marinomonas mediterranea: catechol oxidase (EC 1.10.3.1), ppoA (Q9KJB8). Source: Alkali and halide-resistant catalysis by the multipotent oxidase from Marinomonas mediterranea (PMID 15831249).
  2,6-Dimethoxyphenol + O2 => H2O + Cerulignone; rate law Michaelis-Menten; pH 5; kcat/Km(2,6-Dimethoxyphenol) 1.66e+05 M^-1 s^-1, kcat 28.8 s^-1, Km(2,6-Dimethoxyphenol) 0.00017 M
  2,6-Dimethoxyphenol + O2 => Cerulignone + H2O; inhibited by F-
  2,6-Dimethoxyphenol + O2 => Cerulignone + H2O; inhibited by Cl-
  O2 + 2,6-Dimethoxyphenol => Cerulignone + H2O; inhibited by Br-
Stenotrophomonas maltophilia: laccase (EC 1.10.3.2), G8XUN7.
  2,6-Dimethoxyphenol + O2 => H2O + Cerulignone; cofactor Cu2+; rate law Michaelis-Menten; pH 5, 40 °C; concentration(Cu2+) 0.0002 M, kcat/Km(2,6-Dimethoxyphenol) 480 M^-1 s^-1, Km(2,6-Dimethoxyphenol) 0.00225 M, Vmax 3.617e-10 mol/s, kcat 1.07 s^-1